# Cytomegalovirus viral transcription factor IE2
KEGG ortholog K22775
Symbol: UL122

Pathways
- Human cytomegalovirus infection (map05163)

Networks
- Human cytomegalovirus (HCMV) (nt06167)
- TNF signaling (nt06516)
- HCMV IE1-72/IE2-86 to PI3K signaling pathway (N00387)
- HCMV IE2-86 to TNF-NFKB signaling pathway (N00398)
- HCMV IE2-86 to p21-cell cycle G1/S (N00420)
- HCMV IE2-86 to p21-cell cycle G1/S (N00421)
- HCMV IE2-86 to cell cycle G1/S (N00422)

Functional classification
- KEGG Orthology (KO) > Brite Hierarchies > Viral protein families > Viral proteins
- Viral proteins > dsDNA viruses > Human cytomegalovirus (Human herpesvirus 5)

References
- Burgdorf SW et al. Mutation of glutamine to arginine at position 548 of IE2 86 in human cytomegalovirus leads to decreased expression of IE2 40, IE2 60, UL83, and UL84 and increased transcription of US8-9 and US29-32. J Virol 85:11098-110 (2011) doi:10.1128/JVI.05315-11
